Organism: Burkholderia orbicola (strain AU 1054)

Sub-pathway: L-threonine from L-aspartate
Step 4 of 5: Homoserine kinase, gene thrB (Bcen_4497), UniProt Q1BLX6, EC 2.7.1.39
  L-homoserine + ATP = O-phospho-L-homoserine + ADP + H(+) [RHEA:13985]
  Evidence for the pathway: by sequence model

Pathway: L-threonine biosynthesis (amino-acid biosynthesis) in Burkholderia orbicola (strain AU 1054).
